Organism: Synechococcus sp. (strain JA-2-3B'a(2-13)) (Cyanobacteria bacterium Yellowstone B-Prime)

Member: Light-independent protochlorophyllide reductase subunit B, gene chlB (CYB_2193), UniProt Q2JJM9, EC 1.3.7.7
  chlorophyllide a + oxidized 2[4Fe-4S]-[ferredoxin] + 2 ADP + 2 phosphate = protochlorophyllide a + reduced 2[4Fe-4S]-[ferredoxin] + 2 ATP + 2 H2O [RHEA:28202]
  Cofactors: [4Fe-4S] cluster
  Function: Component of the dark-operative protochlorophyllide reductase (DPOR) that uses Mg-ATP and reduced ferredoxin to reduce ring D of protochlorophyllide (Pchlide) to form chlorophyllide a (Chlide). This reaction is light-independent. The NB-protein (ChlN-ChlB) is the catalytic component of the complex.
  Evidence for the pathway: by sequence model
Member: Light-independent protochlorophyllide reductase iron-sulfur ATP-binding protein, gene chlL (CYB_1016), UniProt Q2JMP3, EC 1.3.7.7
  chlorophyllide a + oxidized 2[4Fe-4S]-[ferredoxin] + 2 ADP + 2 phosphate = protochlorophyllide a + reduced 2[4Fe-4S]-[ferredoxin] + 2 ATP + 2 H2O [RHEA:28202]
  Cofactors: [4Fe-4S] cluster
  Function: Component of the dark-operative protochlorophyllide reductase (DPOR) that uses Mg-ATP and reduced ferredoxin to reduce ring D of protochlorophyllide (Pchlide) to form chlorophyllide a (Chlide). This reaction is light-independent. The L component serves as a unique electron donor to the NB-component of the complex, and binds Mg-ATP.
  Evidence for the pathway: by sequence model
Member: Light-independent protochlorophyllide reductase subunit N, gene chlN (CYB_1013), UniProt Q2JMP5, EC 1.3.7.7
  chlorophyllide a + oxidized 2[4Fe-4S]-[ferredoxin] + 2 ADP + 2 phosphate = protochlorophyllide a + reduced 2[4Fe-4S]-[ferredoxin] + 2 ATP + 2 H2O [RHEA:28202]
  Cofactors: [4Fe-4S] cluster
  Function: Component of the dark-operative protochlorophyllide reductase (DPOR) that uses Mg-ATP and reduced ferredoxin to reduce ring D of protochlorophyllide (Pchlide) to form chlorophyllide a (Chlide). This reaction is light-independent. The NB-protein (ChlN-ChlB) is the catalytic component of the complex.
  Evidence for the pathway: by sequence model

Pathway: chlorophyll biosynthesis (light-independent) (porphyrin-containing compound metabolism) in Synechococcus sp. (strain JA-2-3B'a(2-13)) (Cyanobacteria bacterium Yellowstone B-Prime).
